Relations between molecules in a Homo sapiens pathway from PathBank.
The pairs below are inferred automatically from reactions and complexes. Any citations are for those, not for the pair itself.

Each of ABCC8, ABCC9, KCNA5, KCND3, KCNE1, KCNE2, KCNH2, KCNIP2, KCNJ11, KCNJ2, KCNJ3, KCNJ4, KCNJ5, KCNJ8, KCNK1, KCNQ1 catalyses a step that precedes the step catalysed by ATP1A1, ATP1A2, ATP1A3, ATP1A4, ATP1B1, ATP1B2, ATP1B3, FXYD2 [PMID 2430951, 2477373, 2559024, 2838329, 8798450, 8918259 and 64 more]; HCN4.
Each of ALG10B, SNTA1, SNTB1, SNTB2 catalyses a step that precedes the step catalysed by ATP1A1, ATP1A2, ATP1A3, ATP1A4, ATP1B1, ATP1B2, ATP1B3, FXYD2, HCN4.
Each of ATP1A1, ATP1A2, ATP1A3, ATP1A4, ATP1B1, ATP1B2, ATP1B3, FXYD2 catalyses a step that precedes the step catalysed by ABCC8, ABCC9, KCNA5, KCND3, KCNE1, KCNE2, KCNH2, KCNIP2, KCNJ11, KCNJ2, KCNJ3, KCNJ4, KCNJ5, KCNJ8, KCNK1, KCNQ1 [PMID 2430951, 2477373, 2559024, 2838329, 8798450, 8918259 and 64 more]; ALG10B, SNTA1, SNTB1, SNTB2; DLG1, SCN5A, SCNN1A, SCNN1B, SCNN1D, SCNN1G [PMID 1309946, 1325650, 2430951, 2477373, 2559024, 2838329 and 51 more]; SLC8A1 [PMID 1374913, 2430951, 2477373, 2559024, 2838329, 8021246 and 12 more].
Each of CACNA1C, CACNA2D2, CACNB1, TRPV5 catalyses a step that precedes the step catalysed by RYR2; SLC8A1 [PMID 1309948, 1374913, 2457808, 2844759, 5961668, 6218823 and 54 more].
Each of CACNA1G, CACNA1H catalyses a step that precedes the step catalysed by RYR2, SLC8A1.
Each of DLG1, SCN5A, SCNN1A, SCNN1B, SCNN1D, SCNN1G catalyses a step that precedes the step catalysed by ATP1A1, ATP1A2, ATP1A3, ATP1A4, ATP1B1, ATP1B2, ATP1B3, FXYD2 [PMID 1309946, 1325650, 2430951, 2477373, 2559024, 2838329 and 51 more]; HCN4.
HCN4 catalyses a step that precedes the step catalysed by ABCC8, ALG10B, DLG1, KCNA5, KCND3, KCNE1, KCNE2, KCNH2, KCNIP2, KCNJ2, KCNJ3, KCNJ4, KCNJ5, KCNJ8, KCNK1, KCNQ1, SCN5A, SCNN1A, SCNN1B, SCNN1D, SCNN1G, SLC8A1, SNTA1, SNTB1, SNTB2; ABCC9, KCNJ11 [PMID 9023774, 9230439, 9452476, 9831708, 10025409, 10219239 and 55 more].
SLC8A1 catalyses a step that precedes the step catalysed by ATP1A1, ATP1A2, ATP1A3, ATP1A4, ATP1B1, ATP1B2, ATP1B3, FXYD2 [PMID 1374913, 2430951, 2477373, 2559024, 2838329, 8021246 and 12 more]; CACNA1C, CACNA2D2, CACNB1, TRPV5 [PMID 1309948, 1374913, 2457808, 2844759, 5961668, 6218823 and 54 more]; CACNA1G, CACNA1H, HCN4.
Each of ABCC8, ABCC9, KCNA5, KCND3, KCNE1, KCNE2, KCNH2, KCNIP2, KCNJ11, KCNJ2, KCNJ3, KCNJ4, KCNJ5, KCNJ8, KCNK1, KCNQ1 controls transport of the chemical potassium(1+) [PMID 9023774, 9230439, 9452476, 9831708, 10025409, 10219239 and 51 more].
Each of ALG10B, DLG1 controls transport of the chemical potassium(1+).
Each of ATP1A1, ATP1A2, ATP1A3, ATP1A4, ATP1B1, ATP1B2, ATP1B3 controls transport of the chemical sodium(1+) [PMID 2430951, 2477373, 2559024, 2838329, 8798450, 8918259 and 7 more]; potassium(1+) [PMID 2430951, 2477373, 2559024, 2838329, 8798450, 8833915 and 10 more].
Each of CACNA1C, CACNA2D2 controls transport of the chemical calcium(2+) [PMID 1309948, 2457808, 2844759, 5961668, 6218823, 7641683 and 63 more].
Each of CACNA1G, CACNA1H controls transport of the chemical calcium(2+).
Each of CACNB1, TRPV5 controls transport of the chemical calcium(2+) [PMID 1309948, 2457808, 2844759, 5961668, 6218823, 8107964 and 49 more].
FXYD2 controls transport of the chemical potassium(1+), sodium(1+) [PMID 2430951, 2477373, 2559024, 2838329, 8798450, 8918259 and 7 more].
HCN4 controls transport of the chemical sodium(1+); potassium(1+) [PMID 9023774, 9230439, 9452476, 9831708, 10025409, 10219239 and 51 more].
RYR2 controls transport of the chemical calcium(2+) [PMID 2298749, 2321095, 2536303, 7588753, 8809036, 9395096 and 10 more].
Each of SCN5A, SCNN1A, SCNN1B, SCNN1D, SCNN1G controls transport of the chemical sodium(1+) [PMID 1309946, 1325650, 7720699, 8626462, 8987816, 9037075 and 38 more].
SLC8A1 controls transport of the chemical calcium(2+), sodium(1+) [PMID 1374913, 8021246, 12406570, 20298697, 26421717].
Each of SNTA1, SNTB1, SNTB2 controls transport of the chemical sodium(1+).
Found in complexes with one another: ATP1A1, ATP1A2, ATP1A3, ATP1A4, ATP1B1, ATP1B2, ATP1B3, FXYD2 [PMID 14681455, 18075585, 19542013, 21228272, 25772291, 35803952 and 1 more].
Found in complexes with one another: ABCC8, ABCC9, KCNJ11, KCNJ8 [PMID 9182806, 9382894, 9488482, 9831708, 10194514, 14681455 and 6 more].
Found in complexes with one another: SCN5A, SNTA1, SNTB1, SNTB2 [PMID 14681455, 19899002, 29068540].
Found in complexes with one another: ALG10B, KCNE2, KCNH2 [PMID 10219239, 14681455].
Found in complexes with one another: CACNA1C, CACNA2D2, CACNB1.
Found in complexes with one another: CACNA1G, CACNA1H.
Found in complexes with one another: DLG1, KCNA5.
Found in complexes with one another: KCND3, KCNIP2.
Found in complexes with one another: KCNE1, KCNQ1 [PMID 12623297, 14681455, 20974964, 25037568].
Found in complexes with one another: KCNJ2, KCNJ4.
Found in complexes with one another: KCNJ3, KCNJ5 [PMID 9478984, 9765280, 14681455].
Found in complexes with one another: TPM1, TPM2.

Genes (45): ABCC8, ABCC9, ALG10B, ATP1A1, ATP1A2, ATP1A3, ATP1A4, ATP1B1, ATP1B2, ATP1B3, CACNA1C, CACNA1G, CACNA1H, CACNA2D2, CACNB1, DLG1, FXYD2, HCN4, KCNA5, KCND3, KCNE1, KCNE2, KCNH2, KCNIP2, KCNJ11, KCNJ2, KCNJ3, KCNJ4, KCNJ5, KCNJ8, KCNK1, KCNQ1, RYR2, SCN5A, SCNN1A, SCNN1B, SCNN1D, SCNN1G, SLC8A1, SNTA1, SNTB1, SNTB2, TPM1, TPM2, TRPV5
Small molecules (3): calcium(2+); potassium(1+); sodium(1+)

Pathway: Isoprenaline Action Pathway